MNXR197760: Ribitol dehydrogenase

Reaction: NADH (MNXM10) + D-ribulose (MNXM1371690) + H(+) (MNXM1) = ribitol (MNXM1820) + NAD(+) (MNXM8)
Mass and charge balanced.
Compounds:
- NADH (MNXM10; chebi:57945), C21H27N7O14P2, charge -2, SMILES NC(=O)C1=CN([C@@H]2O[C@H](COP(=O)([O-])OP(=O)([O-])OC[C@H]3O[C@@H](N4C=NC5=C4N=CN=C5N)[C@H](O)[C@@H]3O)[C@@H](O)[C@H]2O)C=CC1
- D-ribulose (MNXM1371690; chebi:17173), C5H10O5, charge 0, SMILES O=C(CO)[C@H](O)[C@H](O)CO
- H(+) (MNXM1; mnx:PROTON), H, charge 1, SMILES [H+]
- ribitol (MNXM1820; chebi:15963), C5H12O5, charge 0, SMILES OC[C@@H](O)[C@@H](O)[C@@H](O)CO
- NAD(+) (MNXM8; chebi:57540), C21H26N7O14P2, charge -1, SMILES NC(=O)C1=CC=C[N+]([C@@H]2O[C@H](COP(=O)([O-])OP(=O)([O-])OC[C@H]3O[C@@H](N4C=NC5=C4N=CN=C5N)[C@H](O)[C@@H]3O)[C@@H](O)[C@H]2O)=C1
EC numbers: 1.1.1.14 (L-iditol 2-dehydrogenase); 1.1.1.56 (ribitol 2-dehydrogenase)

The same reaction in each source database:
- BiGG RBTDG (Ribitol dehydrogenase): H+ + Nicotinamide adenine dinucleotide - reduced + D-Ribulose = Nicotinamide adenine dinucleotide + Ribitol
- MetaCyc RIBITOL-2-DEHYDROGENASE-RXN: ribitol + NAD+ <=> D-ribulose + NADH + H+
- Rhea 20053: ribitol + NAD(+) = D-ribulose + NADH + H(+)
- SABIO-RK 1953: NAD+ + Ribitol = NADH + H+ + D-Ribulose
- VMH RBTDG: Nicotinamide adenine dinucleotide + D-ribitol => h + Nicotinamide adenine dinucleotide - reduced + D-ribulose
